Type: phenotype
Organism: Homo sapiens

Curated causal relations that act on it:
1. FOXO (protein family: FOXO6, FOXO3, FOXO4, FOXO1) up-regulates [this phenotype] (indirect).
  Evidence (PMID 18391974): Forkhead proteins, and FoxO1 in particular, play a significant role in regulating whole body energy [this phenotype].
2. FOXO1 (Forkhead box protein O1) up-regulates [this phenotype] (indirect).
  Evidence (PMID 18391974): Forkhead proteins, and FoxO1 in particular, play a significant role in regulating whole body energy [this phenotype].
3. HIF1A (Hypoxia-inducible factor 1-alpha) up-regulates [this phenotype] (indirect).
  Evidence (PMID 17415528; Homo sapiens): HIF-1 has been known as a major transcription factor for the induction of virtually all genes encoding glucose transporters and glycolytic enzymes, which allows hypoxic tumor cells to take up glucose more efficiently and metabolize pyruvate to lactate

Regulated entity: Metabolism
Identifier: SIGNOR-PH77